EC 3.2.1.B31: beta-rutinosidase (BRENDA)
MetaCyc pathways: rutin degradation; rutin degradation (plants)

Protein in Pyrococcus furiosus: celB (Q51723) [Nam 2012]
Natural substrates and products in Pyrococcus furiosus: isoquercitrin + H2O -> quercetin + beta-D-glucose (best substrate) [Nam 2012]; no or poor activity with 4-nitrophenyl alpha-D-glucopyranoside and 4-nitrophenyl alpha-L-rhamnopyranoside, no activity with rutinose, maltose, and turanose [Nam 2012]; quercitrin + H2O -> quercetin + L-rhamnose [Nam 2012]; rutin + H2O -> quercetin + rutinose [Nam 2012]
Substrates and products in Pyrococcus furiosus: 2-nitrophenyl beta-D-glucopyranoside + H2O -> 2-nitrophenol + D-glucose [Nam 2012]; 4-nitrophenyl beta-D-glucopyranoside + H2O -> 4-nitrophenol + D-glucose [Nam 2012]; the enzyme shows also beta-glucosidase activity with isoquercitrin (i.e. quercetin 3-O-beta-D-glucoside) or quercitrin (i.e. quercetin 3-O-alpha-L-rhamnoside) [Nam 2012]; rutin + H2O -> quercetin + rutinose (product: formation in of quercetin and rutinose disaccharide with a ratio of 1:1, with no glucose, L-rhamnose, and isoquercitrin) [Nam 2012]; rutin + H2O -> quercetin + rutinose (i.e. quercetin 3-O-beta-D-rutenoside) [Nam 2012]
Activators (+) in Pyrococcus furiosus: 1.4-dioxane [Nam 2012]; 2-propanol [Nam 2012]; 3-methyl-1-butanol [Nam 2012]; acetone [Nam 2012]; DMSO [Nam 2012]; ethanol [Nam 2012]; Isopropyl alcohol [Nam 2012]; methanol [Nam 2012]
KM in Pyrococcus furiosus: 0.07 mM for quercitrin (pH 5.0, 09°C, recombinant enzyme) [Nam 2012]; 0.17 mM for isoquercitrin (pH 5.0, 09°C, recombinant enzyme) [Nam 2012]; 0.34 mM for rutin (pH 5.0, 95°C) [Nam 2012]; 0.34 mM for rutin (pH 5.0, 09°C, recombinant enzyme) [Nam 2012]
kcat in Pyrococcus furiosus: 0.026 s-1 for rutin (pH 5.0, 09°C, recombinant enzyme) [Nam 2012]; 0.027 s-1 for rutin (pH 5.0, 95°C) [Nam 2012]; 0.22 s-1 for quercitrin (pH 5.0, 09°C, recombinant enzyme) [Nam 2012]; 53.3 s-1 for isoquercitrin (pH 5.0, 09°C, recombinant enzyme) [Nam 2012]
kcat/KM in Pyrococcus furiosus: 0.075 mM-1 s-1 for rutin (pH 5.0, 09°C, recombinant enzyme) [Nam 2012]; 0.078 mM-1 s-1 for rutin (pH 5.0, 95°C) [Nam 2012]; 2.33 mM-1 s-1 for quercitrin (pH 5.0, 09°C, recombinant enzyme) [Nam 2012]; 303.3 mM-1 s-1 for isoquercitrin (pH 5.0, 09°C, recombinant enzyme) [Nam 2012]
Specific activity in Pyrococcus furiosus: 0.03 µmol/min/mg (substrate: rutin, pH 5.0, 95°C) [Nam 2012]; 0.03 µmol/min/mg (substrate rutin, pH 5.0, 09°C, recombinant enzyme) [Nam 2012]; 0.23 µmol/min/mg (substrate quercitrin, pH 5.0, 09°C, recombinant enzyme) [Nam 2012]; 220 µmol/min/mg (substrate isoquercitrin, pH 5.0, 09°C, recombinant enzyme) [Nam 2012]
Function in Pyrococcus furiosus: homology modelling using crystal structure of Thermosphaera aggregans beta-glucosidase, PDB ID 1QVB, molecular dynamics, molecular docking of rutin or isoquercitrin as a substrate into the predicted active site, overview. An additional L-rhamnose in rutin might disrupt the binding of rutin to the catalytic residues because of its bulky size and hydroxyl groups [Nam 2012]
pH optimum in Pyrococcus furiosus: 5 [Nam 2012]; 5 (assay at) [Nam 2012]
Temperature optimum in Pyrococcus furiosus: 95 °C [Nam 2012]; 95 °C (assay at) [Nam 2012]
Thermal stability in Pyrococcus furiosus: 75 °C (half-life: 1017 h) [Nam 2012]; 80 °C (half-life: 461 h) [Nam 2012]; 85 °C (half-life: 286 h) [Nam 2012]; 90 °C (half-life: 173 h) [Nam 2012]; 95 °C (half-life: 101 h) [Nam 2012]
Cloning in Pyrococcus furiosus: DNA aand amino acid sequence determination and analysis, expression in Escherichia coli strain ER2566, the enzyme is secreted [Nam 2012]
Purification in Pyrococcus furiosus: recombinant extracellular enzyme from culture supernatant by heat treatment and centrifugation [Nam 2012]

Protein in Fagopyrum esculentum: studied in [Baumgertel 2003]
Substrates and products in Fagopyrum esculentum: isorhamnetin 3-O-rutinoside + H2O -> isorhamnetin + rutin (specific activity 3% compared to rutin (quercetin 3-O-beta-rutenoside)) [Baumgertel 2003]; kaempferol 3-O-rutinoside + H2O -> kaempferol + rutinose (specific activity is 134% compared to rutin) [Baumgertel 2003]; the enzyme also shows glucosidase activity with kaempferol 3-O-sophoroside-7-O-glucoside, kaempferol 3-O-glucoside and kaempferol 3-O-glucoside-7-O-rhamnoside [Baumgertel 2003]; rutin + H2O -> quercetin + rutinose (i.e. quercetin 3-O-beta-rutenoside. Rutinose is the only sugar released, glucose or rhamnose is not detected. Comparable kcat/Km values for rutin and kaempferol 3-O-rutinoside) [Baumgertel 2003]
Inhibitors (-) in Fagopyrum esculentum: ethanol (completely inactivated by ethanolH2O of above 1:2 (v/v)) [Baumgertel 2003]; methanol (methanol-H2O at 1:2 (v/v) leads to a loss of activity of about only 20%. The enzyme is completely inactivated by methanol-H2O at above 1:1 (v/v)) [Baumgertel 2003]; quercitrin (weak) [Baumgertel 2003]; troxerutin (weak) [Baumgertel 2003]
KM in Fagopyrum esculentum: 0.375 mM for isorhamnetin 3-O-rutinoside (30°C, pH not specified in the publication) [Baumgertel 2003]; 0.561 mM for rutin (30°C, pH not specified in the publication) [Baumgertel 2003]; 0.95 mM for kaempferol 3-O-rutinoside (30°C, pH not specified in the publication) [Baumgertel 2003]
Post-translational modification in Fagopyrum esculentum: glycoprotein (23% carbohydrate content) [Baumgertel 2003]
Subunits in Fagopyrum esculentum: monomer (1 * 74500, SDS-PAGE under reducing conditions) [Baumgertel 2003]
Molecular weight in Fagopyrum esculentum: 74500 Da (1 * 74500, SDS-PAGE under reducing conditions) [Baumgertel 2003]; 80000 Da (gel filtration) [Baumgertel 2003]
pH optimum in Fagopyrum esculentum: 4.8 [Baumgertel 2003]
pH range in Fagopyrum esculentum: 3.9-7 (pH 3.9: about 50% of maximal activity, pH 7.0: about 50% of maximal activity) [Baumgertel 2003]
Temperature optimum in Fagopyrum esculentum: 30 °C [Baumgertel 2003]
Temperature range in Fagopyrum esculentum: 4-70 °C (4°C: about 90% of maximal activity, 70°C: about 25% of maximal activity) [Baumgertel 2003]
pI in Fagopyrum esculentum: 5.7 (isoelectric focusing) [Baumgertel 2003]
Thermal stability in Fagopyrum esculentum: 4-50 °C (stable) [Baumgertel 2003]
Names used in Fagopyrum esculentum: FHG I [Baumgertel 2003]; flavonol-3-O-heterodisaccharide glucohydrolase [Baumgertel 2003]

Protein in Fagopyrum tataricum: studied in [Suzuki 2002]
Substrates and products in Fagopyrum tataricum: isoquercitrin + H2O -> quercetin + beta-D-glucose (i.e. quercetin 3-O-beta-D-glucoside, Vmax value for isoquercitrin is one-tenth of that for rutin) [Suzuki 2002]; rutin + H2O -> quercetin + rutinose (i.e. quercetin 3-O-beta-D-rutenoside) [Suzuki 2002]
KM in Fagopyrum tataricum: 0.115 mM for rutin (pH 5.0, 37°C, isoenzyme f3gI) [Suzuki 2002]; 0.125 mM for rutin (pH 5.0, 37°C, isoenzyme f3gII) [Suzuki 2002]; 1.05 mM for isoquercitrin (pH 5.0, 37°C, isoenzyme f3gI) [Suzuki 2002]; 1.15 mM for isoquercitrin (pH 5.0, 37°C, isoenzyme f3gII) [Suzuki 2002]
Specific activity in Fagopyrum tataricum: 135.7 µmol/min/mg (pH 5.0, 37°C) [Suzuki 2002]
Source tissue in Fagopyrum tataricum: seed (testa) [Suzuki 2002]
Subunits in Fagopyrum tataricum: x * 57400, isoenzyme f3gII, SDS-PAGE [Suzuki 2002]; x * 58200, isoenzyme f3gI, SDS-PAGE [Suzuki 2002]
Molecular weight in Fagopyrum tataricum: 57400 Da (x * 57400, isoenzyme f3gII, SDS-PAGE) [Suzuki 2002]; 58200 Da (x * 58200, isoenzyme f3gI, SDS-PAGE) [Suzuki 2002]; 89000 Da (isoenzyme f3gI and isoenzyme f4gII, gel filtration) [Suzuki 2002]
pH optimum in Fagopyrum tataricum: 5 [Suzuki 2002]
Temperature optimum in Fagopyrum tataricum: 37 °C (assay at) [Suzuki 2002]; 40 °C [Suzuki 2002]
Names used in Fagopyrum tataricum: flavonol 3-glucosidase [Suzuki 2002]

Protein in Talaromyces rugulosus: studied in [Narikawa 2000]
Substrates and products in Talaromyces rugulosus: isoquercitrin + H2O -> quercetin + beta-D-glucose (i.e. quercetin 3-O-beta-D-glucoside, hydrolyzed at 98.7% compared to rutin) [Narikawa 2000]; no activity with: quercitrin (i.e. quercetin 3-O-alpha-rhamnoside), hesperidin (i.e. hersperetin 7-O-beta-rutenoside), naringin (naringenin 7-O-beta-neohesperidoside), 4-nitrophenyl-alpha-rhamnoside, 4-nitrophenyl-beta-glucoside, methyl beta-glucoside, cellobiose [Narikawa 2000]; rutin + H2O -> quercetin + rutinose (i.e. quercetin 3-O-beta-rutenoside) [Narikawa 2000]
Specific activity in Talaromyces rugulosus: 596 µmol/min/mg (pH and temperature not specified in the publication) [Narikawa 2000]
Subunits in Talaromyces rugulosus: x * 65000, SDS-PAGE [Narikawa 2000]
Molecular weight in Talaromyces rugulosus: 65000 Da (x * 65000, SDS-PAGE) [Narikawa 2000]; 245000 Da (gel filtration) [Narikawa 2000]
pH optimum in Talaromyces rugulosus: 2.2 [Narikawa 2000]
pH range in Talaromyces rugulosus: 1.5-3 (pH 1.5: about 50% of maximal activity (KCl-HCl buffer), pH 3.0: about 80% of maximal activity (glycine-HCl buffer)) [Narikawa 2000]
Temperature optimum in Talaromyces rugulosus: 50 °C [Narikawa 2000]
pI in Talaromyces rugulosus: 5 (isoelectric focusing) [Narikawa 2000]
pH stability in Talaromyces rugulosus: 2-11 (stable) [Narikawa 2000]
Thermal stability in Talaromyces rugulosus: 40 °C (stable below) [Narikawa 2000]
Names used in Talaromyces rugulosus: beta-rutenosidase [Narikawa 2000]

Protein in Fagopyrum esculentum Moench: studied in [Baumgertel 2003]
Substrates and products in Fagopyrum esculentum Moench: isorhamnetin 3-O-rutinoside + H2O -> isorhamnetin + rutin (specific activity 3% compared to rutin (quercetin 3-O-beta-rutenoside)) [Baumgertel 2003]; kaempferol 3-O-rutinoside + H2O -> kaempferol + rutinose (specific activity is 134% compared to rutin) [Baumgertel 2003]; the enzyme also shows glucosidase activity with kaempferol 3-O-sophoroside-7-O-glucoside, kaempferol 3-O-glucoside and kaempferol 3-O-glucoside-7-O-rhamnoside [Baumgertel 2003]; rutin + H2O -> quercetin + rutinose (i.e. quercetin 3-O-beta-rutenoside. Rutinose is the only sugar released, glucose or rhamnose is not detected. Comparable kcat/Km values for rutin and kaempferol 3-O-rutinoside) [Baumgertel 2003]

Protein in Talaromyces rugulosus IFO 7242: studied in [Narikawa 2000]
Substrates and products in Talaromyces rugulosus IFO 7242: isoquercitrin + H2O -> quercetin + beta-D-glucose (i.e. quercetin 3-O-beta-D-glucoside, hydrolyzed at 98.7% compared to rutin) [Narikawa 2000]; no activity with: quercitrin (i.e. quercetin 3-O-alpha-rhamnoside), hesperidin (i.e. hersperetin 7-O-beta-rutenoside), naringin (naringenin 7-O-beta-neohesperidoside), 4-nitrophenyl-alpha-rhamnoside, 4-nitrophenyl-beta-glucoside, methyl beta-glucoside, cellobiose [Narikawa 2000]; rutin + H2O -> quercetin + rutinose (i.e. quercetin 3-O-beta-rutenoside) [Narikawa 2000]

References:
[Narikawa 2000] Narikawa, T.; Shinoyama, H.; Fujii, T. A beta-rutinosidase from Penicillium rugulosum IFO 7242 that is a peculiar flavonoid glycosidase (2000), Biosci. Biotechnol. Biochem., 64, 1317-1379.
[Nam 2012] Nam, H.K.; Hong, S.H.; Shin, K.C.; Oh, D.K. Quercetin production from rutin by a thermostable beta-rutinosidase from Pyrococcus furiosus (2012), Biotechnol. Lett., 34, 483-489.
[Baumgertel 2003] Baumgertel, A.; Grimm, R.; Eisenbeiss, W.; Kreis, W. Purification and characterization of a flavonol 3-O-beta-heterodisaccharidase from the dried herb of Fagopyrum esculentum Moench (2003), Phytochemistry, 64, 411-418.
[Suzuki 2002] Suzuki, T.; Honda, Y.; Funatsuki, W.; Nakatsuka, K. Purification and characterization of flavonol 3-glucosidase, and its activity during ripening in tartary buckwheat seeds (2002), Plant Sci., 163, 417-423.